# RAB44
Organism: Homo sapiens
Identifier: Q7Z6P3
Protein name: Ras-related protein Rab-44

Regulation collected from pathway and interaction resources:
- AR (Androgen receptor) regulates transcription of RAB44 [HTRIdb; PMID 20610535]

Intercellular roles and location: intracellular, plasma membrane